NDP-mannose synthase
KEGG ortholog K21210
Symbol: ncsC

Reactions catalysed
  D-Mannose 1-phosphate <=> NDP-D-mannose (R11429)

Pathways
  Biosynthesis of enediyne antibiotics (map01059)
  Biosynthesis of secondary metabolites (map01110)
